Hierarchy: Human Diseases in ICD-11 Classification (part 4 of 7)
KEGG BRITE hierarchy br08403

[09 Diseases of the visual system]
      H02077 Snowflake vitreoretinal degeneration
      H02078 Vitreoretinochoroidopathy
      H02108 Basal laminar drusen
      H02110 Doyne honeycomb retinal dystrophy
      H02288 Retinal dystrophy with inner retinal dysfunction and ganglion cell abnormalities
      H02289 Retinal dystrophy with or without extraocular anomalies
      H02290 Retinal dystrophy and iris coloboma with or without congenital cataract
      H02291 Retinal dystrophy, iris coloboma, and comedogenic acne syndrome
      H02341 Goldmann-Favre syndrome
      H02440 Fleck retina, familial benign
      H02898 Behr syndrome
      H02899 Impaired intellectual development, truncal obesity, retinal dystrophy, and micropenis syndrome
      H02914 Retinal dystrophy with or without macular staphyloma
      H03050 Retinal dystrophy and obesity
      H03070 Retinal dystrophy, Zeitz-Han type
    9B71 Retinopathy
      H01457 Diabetic retinopathy
      H02559 Microvascular complications of diabetes
    9B72 Inflammatory diseases of the retina
    9B73 Retinal detachments or breaks
      H01766 Juvenile retinoschisis
    9B74 Retinal vascular occlusions
    9B75 Macular disorders
      H00821 Age-related macular degeneration
      H01480 Idiopathic macular hole
      H01010 Occult macular dystrophy
      H01651 Macular edema
      H03030 Early-onset macular degeneration
    9B76 Degenerative high myopia
    9B77 Eales disease
    9B78 Certain specified retinal disorders
      H01000 Retinal vasculopathy with cerebral leukodystrophy
      H02251 Cerebroretinal microangiopathy with calcifications and cysts
      H01798 Autosomal dominant neovascular inflammatory vitreoretinopathy
      H03005 X-linked atrophic macular degeneration
      H01180 Sveinsson chorioretinal atrophy (SCRA)
    9B7Y Other specified disorders of the retina
      H00690 Aland Island eye disease
      H01088 Pigmented paravenous chorioretinal atrophy
      H02469 Cone-rod synaptic disorder
      H02642 Retinal arterial macroaneurysm with supravalvular pulmonic stenosis
    9B7Z Disorders of the retina, unspecified
  Disorders of the vitreous body
    9B80 Inherited vitreoretinal disorders
      H00805 Vitreoretinal degeneration
      H02073 Wagner syndrome
    9B81 Posterior vitreous detachment
    9B82 Vitreous prolapse
    9B83 Vitreous haemorrhage
    9B84 Vitreous opacities, membranes or strands
    9B8Y Other specified disorders of the vitreous body
    9B8Z Disorders of the vitreous body, unspecified
  9C0Y Other specified disorders of the eyeball posterior segment
  9C0Z Disorders of the eyeball posterior segment, unspecified
Disorders of the eyeball affecting both anterior and posterior segments
  9C20 Panuveitis
  9C21 Endophthalmitis
  9C22 Eyeball deformity
    H02775 Visual impairment and progressive phthisis bulbi
  9C2Y Other specified disorders of the eyeball affecting both anterior and posterior segments
  9C2Z Disorders of the eyeball affecting both anterior and posterior segments, unspecified
Disorders of the visual pathways or centres
  9C40 Disorder of the optic nerve
    H01719 Optic neuropathy
    H01717 Optic neuritis
    H02952 Autosomal recessive Leber-like hereditary optic neuropathy
    H00068 Leber hereditary optic atrophy
    H01020 Optic atrophy
    H01365 Leber hereditary optic neuropathy and dystonia
    H01378 Bosch-Boonstra optic atrophy syndrome
  9C41 Disorder of optic chiasm
  9C42 Disorder of post chiasmal visual pathways
  9C43 Disorder of visual cortex
  9C44 Disorder of higher visual centres
  9C4Y Other specified disorders of the visual pathways or centres
  9C4Z Disorders of the visual pathways or centres, unspecified
Glaucoma or glaucoma suspect
  9C60 Glaucoma suspect
  9C61 Glaucoma
    H02877 Glaucoma
    H00612 Primary open angle glaucoma
    H01203 Primary congenital glaucoma
Strabismus or ocular motility disorders
  9C80 Non paralytic strabismus
  9C81 Ocular motor nerve palsies
    H02814 Oculomotor-abducens synkinesis
  9C82 Disorders of extraocular muscles
    H01118 Progressive external ophthalmoplegia
    H01355 Kearns-Sayre syndrome
    H01395 Autosomal recessive progressive external ophthalmoplegia
    H00704 Oculopharyngeal muscular dystrophy
    H02513 Oculopharyngodistal myopathy
    H00633 Duane retraction syndrome
    H00838 Congenital fibrosis of the extraocular muscles
    H02151 Hereditary congenital facial paresis
    H02693 Congenital cranial dysinnervation disorder with absent corneal reflex and developmental delay
  9C83 Disorders of binocular movement
    H02450 Horizontal gaze palsy with progressive scoliosis
  9C84 Nystagmus
    H00776 Congenital motor nystagmus (CMN)
  9C85 Certain specified irregular eye movements
  9C8Y Other specified strabismus or ocular motility disorders
  9C8Z Strabismus or ocular motility disorders, unspecified
Disorders of refraction or accommodation
  9D00 Disorders of refraction
    H02041 Myopia
  9D01 Disorders of accommodation
  9D0Y Other specified disorders of refraction or accommodation
  9D0Z Disorders of refraction or accommodation, unspecified
Postprocedural disorders of eye or ocular adnexa
  9D20 Bullous aphakic keratopathy following cataract surgery
  9D21 Cataract lens fragments in eye following cataract surgery
  9D22 Chorioretinal scars after surgery for detachment
  9D23 Conjunctival blebitis after glaucoma surgery
  9D24 Complications with glaucoma drainage devices
  9D25 Glaucoma due to ocular surgery or laser
Impairment of visual functions
  9D41 Impairment of visual field
  9D42 Patterns of visual field impairment
  9D43 Impairment of contrast vision
  9D44 Impairment of colour vision
    H00971 Achromatopsia
    H00976 Colorblindness
  9D45 Impairment of light sensitivity
    H00787 Congenital stationary night blindness
  9D46 Impairment of binocular functions
  Subjective visual experiences
    9D50 Visual discomfort
    9D51 Transient visual loss
    9D52 Hemifield losses
    9D53 Entoptic phenomena
    9D54 Visual illusions
    9D55 Nonorganic visual loss
    9D56 Visual release hallucinations
    9D5Y Other specified subjective visual experiences
    9D5Z Subjective visual experiences, unspecified
  9D7Y Other specified impairment of visual functions
    H00973 Prolonged electroretinal response suppression
  9D7Z Impairment of visual functions, unspecified
Vision impairment
  9D90 Vision impairment including blindness
  9D92 Specific vision dysfunctions
  9D93 Complex vision-related dysfunctions
  9D94 Impairment of presenting visual acuity
  9D95 Impairment of best corrected visual acuity
  9D96 Impairment of uncorrected visual acuity
  9D9Y Other specified vision impairment
  9D9Z Vision impairment, unspecified
9E1Y Other specified diseases of the visual system
  H00169 Ocular albinism
9E1Z Diseases of the visual system, unspecified

[10 Diseases of the ear or mastoid process]
Diseases of external ear
  Infectious diseases of external ear
    AA00 Abscess of external ear
    AA01 Cellulitis of external ear
    AA02 Malignant otitis externa
    AA03 Otomycosis
    AA04 Perichondritis of external ear
    AA0Y Other specified infectious diseases of external ear
    AA0Z Infectious diseases of external ear, unspecified
  Otitis externa
    Noninfectious inflammation of external ear
      AA10 Seborrhoeic otitis externa
      AA11 Acute noninfectious otitis externa
      AA12 Chondrodermatitis nodularis
      AA13 Chronic otitis externa
      AA1Y Other specified noninfectious inflammation of external ear
      AA1Z Noninfectious inflammation of external ear, unspecified
    AA3Y Other specified otitis externa
    AA3Z Otitis externa, unspecified
  Noninflammatory disorders of the external ear
    AA40 Acquired deformity of external auditory canal
    AA41 Acquired deformity of pinna
    AA42 Impacted cerumen
    AA4Y Other specified noninflammatory disorders of the external ear
    AA4Z Noninflammatory disorders of the external ear, unspecified
  AA6Z Diseases of external ear, unspecified
Diseases of middle ear or mastoid
  Otitis media
    Nonsuppurative otitis media
      AA80 Acute serous or mucoid otitis media
      AA81 Acute nonserous nonsuppurative otitis media
      AA82 Chronic serous or mucoid otitis media
      AA83 Noninfected otitis media with effusion
      AA8Z Nonsuppurative otitis media, unspecified
    Suppurative otitis media
      AA90 Acute suppurative otitis media
      AA91 Chronic suppurative otitis media
      AA9Z Suppurative otitis media, unspecified whether acute or chronic
    AB00 Acute otitis media
    AB01 Chronic otitis media
    AB0Y Other specified otitis media
    AB0Z Otitis media, unspecified
  AB10 Disorders of Eustachian tube
  AB11 Mastoiditis or related conditions
  AB12 Cholesteatoma of middle ear
  AB13 Perforation of tympanic membrane
  AB14 Acute myringitis
  AB15 Chronic myringitis
  AB16 Tympanosclerosis
  AB17 Adhesive middle ear disease
  AB18 Discontinuity or dislocation of ear ossicles
  AB19 Acquired abnormalities of ear ossicles not related to discontinuity or dislocation
  AB1A Polyp of middle ear
  AB1B Middle ear cicatrix
  AB1Y Other specified diseases of middle ear or mastoid
  AB1Z Diseases of middle ear or mastoid, unspecified
Diseases of inner ear
  AB30 Acute vestibular syndrome
  AB31 Episodic vestibular syndrome
    H01495 Meniere disease
    H01706 Delayed endolymphatic hydrops
  AB32 Chronic vestibular syndrome
  AB33 Otosclerosis
    H02828 Otosclerosis
  AB34 Disorders of vestibular function
  AB35 Labyrinthine fistula
  AB36 Labyrinthine dysfunction
  AB37 Noise effects on inner ear
  AB3Y Other specified diseases of inner ear
  AB3Z Diseases of inner ear, unspecified
Disorders with hearing impairment
  AB50 Congenital hearing impairment
    H00604 Deafness, autosomal dominant
    H00605 Deafness, autosomal recessive
    H01209 Deafness, X-linked
    H02336 Deafness, Y-linked
    H02636 Sinoatrial node dysfunction and deafness
  AB51 Acquired hearing impairment
    H01704 Sudden sensorineural hearing loss
    H01705 Bilateral sudden sensorineural hearing loss
  AB52 Deafness not otherwise specified
  AB53 Ototoxic hearing loss
  AB54 Presbycusis
  AB55 Sudden idiopathic hearing loss
  AB56 Hereditary hearing loss
  AB57 Auditory synaptopathy or neuropathy
    H02339 Auditory neuropathy
  AB5Y Other specified disorders with hearing impairment
  AB5Z Disorders with hearing impairment, unspecified
Disorders of ear, not elsewhere classified
  AB70 Otalgia or effusion of ear
  AB71 Degenerative or vascular disorders of ear
  AB72 Disorders of acoustic nerve
  AB73 Atrophy ear
  AB7Y Other specified disorders of ear, not elsewhere classified
Postprocedural disorders of ear or mastoid process
  AB90 Recurrent cholesteatoma of postmastoidectomy cavity
  AB91 Mucosal cyst of postmastoidectomy cavity
  AB92 Granulation of postmastoidectomy cavity
  AB93 Chronic inflammation of postmastoidectomy cavity
AC0Y Other specified diseases of the ear or mastoid process
AC0Z Diseases of the ear or mastoid process, unspecified

[11 Diseases of the circulatory system]
Hypertensive diseases
  BA00 Essential hypertension
    H01633 High blood pressure
  BA01 Hypertensive heart disease
  BA02 Hypertensive renal disease
  BA03 Hypertensive crisis
  BA04 Secondary hypertension
    H00242 Liddle syndrome
    H00603 Hypertension exacerbated in pregnancy
Hypotension
  BA20 Idiopathic hypotension
  BA21 Orthostatic hypotension
    H02751 Orthostatic hypotension
  BA2Y Other specified hypotension
  BA2Z Hypotension, unspecified
Ischaemic heart diseases
  Acute ischaemic heart disease
    BA40 Angina pectoris
      H01632 Angina pectoris
    BA41 Acute myocardial infarction
      H01730 Myocardial infarction
    BA42 Subsequent myocardial infarction
    BA43 Coronary thrombosis not resulting in myocardial infarction
    BA4Z Acute ischaemic heart disease, unspecified
  Chronic ischaemic heart disease
    BA50 Old myocardial infarction
    BA51 Ischaemic cardiomyopathy
    BA52 Coronary atherosclerosis
    BA5Y Other specified chronic ischaemic heart disease
    BA5Z Chronic ischaemic heart disease, unspecified
  BA60 Certain current complications following acute myocardial infarction
  BA6Z Ischaemic heart diseases, unspecified
Diseases of coronary artery
  BA81 Coronary artery aneurysm
  BA82 Coronary artery dissection
  BA83 Coronary artery fistula, acquired
  BA84 Chronic total occlusion of coronary artery
  BA85 Coronary vasospastic disease
  BA86 Coronary microvascular disease
  BA8Y Other specified diseases of coronary artery
  BA8Z Diseases of coronary artery, unspecified
    H01742 Coronary artery disease
Pulmonary heart disease or diseases of pulmonary circulation
  BB00 Pulmonary thromboembolism
  BB01 Pulmonary hypertension
    H01619 Primary pulmonary hypertension
    H01621 Pulmonary arterial hypertension
    H01866 Pulmonary veno-occlusive disease
    H01622 Chronic thromboembolic pulmonary hypertension
  BB02 Certain specified diseases of pulmonary vessels
  BB03 Acquired pulmonary venous abnormality
  BB0Y Other specified pulmonary heart disease or diseases of pulmonary circulation
  BB0Z Pulmonary heart disease or diseases of pulmonary circulation, unspecified
Pericarditis
  BB20 Acute pericarditis
  BB21 Chronic rheumatic pericarditis
  BB22 Constrictive pericarditis
  BB23 Cardiac tamponade
  BB24 Haemopericardium
  BB25 Pericardial effusion
  BB2Y Other specified pericarditis
  BB2Z Pericarditis, unspecified
Acute or subacute endocarditis
  BB40 Acute or subacute infectious endocarditis
  BB41 Myoendocarditis
  BB42 Periendocarditis
  BB4Y Other specified acute or subacute endocarditis
  BB4Z Acute or subacute endocarditis, unspecified
Heart valve diseases
  Mitral valve disease
    BB60 Mitral valve stenosis
    BB61 Mitral valve insufficiency
    BB62 Mitral valve prolapse
      H01868 Mitral valve prolapse
    BB63 Mitral valve stenosis with insufficiency
    BB64 Mitral valvar abscess
    BB65 Mitral valve rupture
    BB6Y Other specified mitral valve disease
    BB6Z Mitral valve disease, unspecified
  Aortic valve disease
    BB70 Aortic valve stenosis
    BB71 Aortic valve insufficiency
    BB72 Aortic valve stenosis with insufficiency
    BB73 Aortic valvar abscess
    BB74 Aortic valvar prolapse
    BB7Y Other specified aortic valve disease
    BB7Z Aortic valve disease, unspecified
  Tricuspid valve disease
    BB80 Tricuspid valve stenosis
    BB81 Tricuspid valve insufficiency
    BB82 Tricuspid valve stenosis with insufficiency
    BB83 Tricuspid valvular abscess
    BB84 Tricuspid valve rupture
    BB8Y Other specified tricuspid valve disease
    BB8Z Tricuspid valve disease, unspecified
  Pulmonary valve disease
    BB90 Pulmonary valve stenosis
    BB91 Pulmonary valve insufficiency
    BB92 Pulmonary valve stenosis with insufficiency
    BB93 Pulmonary valvar abscess
    BB9Y Other specified pulmonary valve disease
    BB9Z Pulmonary valve disease, unspecified
  BC00 Multiple valve disease
  BC01 Prosthetic valve disease
  BC02 Acquired abnormality of congenitally malformed valve
  BC0Z Heart valve diseases, unspecified
    H00334 Bacterial endocarditis
BC20 Chronic rheumatic heart diseases, not elsewhere classified
Diseases of the myocardium or cardiac chambers
  BC40 Acquired atrial abnormality
  BC41 Acquired ventricular abnormality
  BC42 Myocarditis
    H00295 Viral myocarditis
  BC43 Cardiomyopathy
    H00294 Dilated cardiomyopathy
    H02697 Long-Olsen-Distelmaier syndrome
    H00292 Hypertrophic cardiomyopathy
    H01219 Restrictive cardiomyopathy
    H00293 Arrhythmogenic right ventricular cardiomyopathy
    H00669 Naxos disease
    H00893 Dilated cardiomyopathy with woolly hair, keratoderma, and tooth agenesis
    H02094 Carvajal syndrome
    H02498 Diabetic cardiomyopathy
    H02683 Arrhythmogenic cardiomyopathy with variable ectodermal abnormalities
  BC44 Noncompaction cardiomyopathy
    H01216 Left ventricular noncompaction
  BC45 Cardiomegaly
  BC46 Intracardiac thrombosis
  BC4Y Other specified diseases of the myocardium or cardiac chambers
  BC4Z Diseases of the myocardium or cardiac chambers, unspecified
Cardiac arrhythmia
  BC60 Atrial premature depolarization
  BC61 Junctional premature depolarization
  BC62 Accessory pathway
  BC63 Conduction disorders
    H01263 Progressive cardiac conduction defect (PCCD)
    H02125 Cardiac conduction disease with or without dilated cardiomyopathy
  BC64 Sudden arrhythmic death syndrome
  BC65 Cardiac arrhythmia associated with genetic disorder
    H00720 Long QT syndrome
    H00748 Andersen-Tawil syndrome
    H02091 Jervell and Lange-Nielsen syndrome
    H00728 Brugada syndrome
    H00725 Short QT syndrome
    H00730 Familial idiopathic ventricular fibrillation
    H01019 Catecholaminergic polymorphic ventricular tachycardia
    H02122 Chronic atrial and intestinal dysrhythmia
    H02895 Lodder-Merla syndrome
  Ventricular rhythm disturbance
    BC70 Ventricular premature depolarization
    BC71 Ventricular tachyarrhythmia
      H02269 Familial ventricular tachycardia
    BC7Y Other specified ventricular rhythm disturbance
      H02848 Ventricular arrhythmias due to cardiac ryanodine receptor calcium release deficiency syndrome
    BC7Z Ventricular rhythm disturbance, unspecified
  Supraventricular rhythm disturbance
    BC80 Supraventricular bradyarrhythmia
      H02636 Sinoatrial node dysfunction and deafness
      H00729 Sick sinus syndrome
      H02674 Atrial standstill
    BC81 Supraventricular tachyarrhythmia
      H00731 Atrial fibrillation
      H01154 Wolff-Parkinson-White (WPW) syndrome
    BC8Y Other specified supraventricular rhythm disturbance
    BC8Z Supraventricular rhythm disturbance, unspecified
  BC90 Rhythm disturbance at level of atrioventricular junction
  BC91 Pacemaker or implantable cardioverter defibrillator battery at end of battery life
  BC9Y Other specified cardiac arrhythmia
  BC9Z Cardiac arrhythmia, unspecified
Heart failure
  BD10 Congestive heart failure
  BD11 Left ventricular failure
  BD12 High output syndromes
  BD13 Right ventricular failure
  BD14 Biventricular failure
  BD1Y Other specified heart failure
    H01631 Acute heart failure
  BD1Z Heart failure, unspecified
Diseases of arteries or arterioles
  BD30 Acute arterial occlusion
  Chronic arterial occlusive disease
    BD40 Atherosclerotic chronic arterial occlusive disease
      H01626 Arteriosclerosis obliterans
      H01629 Chronic arterial occlusive disease
      H02505 Atherosclerosis
    BD41 Non-atherosclerotic chronic arterial occlusive disease
      H01629 Chronic arterial occlusive disease
      H02719 Multifocal fibromuscular dysplasia
    BD42 Raynaud phenomenon
      H01620 Raynaud syndrome
      H01629 Chronic arterial occlusive disease
    BD4Y Other specified chronic arterial occlusive disease
    BD4Z Chronic arterial occlusive disease, unspecified
  BD50 Aortic aneurysm or dissection
    H00801 Familial thoracic aortic aneurysm and dissection
  BD51 Arterial aneurysm or dissection, excluding aorta
  BD52 Certain specified disorders of arteries or arterioles
    H00824 Calcification of joints and arteries
    H01002 Generalized arterial calcification of infancy
  BD53 Secondary disorders of arteries or arterioles
  BD54 Diabetic foot ulcer
  BD55 Asymptomatic stenosis of intracranial or extracranial artery
  BD56 Asymptomatic occlusion of intracranial or extracranial artery
  BD5Y Other specified diseases of arteries or arterioles
  BD5Z Diseases of arteries or arterioles, unspecified
Diseases of veins
  BD70 Superficial thrombophlebitis
  BD71 Deep vein thrombosis
    H01723 Deep vein thrombosis
  BD72 Venous thromboembolism
  BD73 Acquired systemic vein abnormality
  BD74 Chronic peripheral venous insufficiency of lower extremities
  BD75 Venous varicosities of sites other than lower extremity
  BD7Y Other specified diseases of veins
  BD7Z Diseases of veins, unspecified
Disorders of lymphatic vessels or lymph nodes
  BD90 Lymphadenitis
    H01397 Tick-borne lymphadenopathy
  BD91 Lymphangitis
  BD92 Lymphangiectasia
  BD93 Lymphoedema
    H00535 Lymphatic malformation
    H01017 Choanal atresia and lymphedema
    H02167 Lymphedema-distichiasis syndrome
    H02168 Hypotrichosis-lymphedema-telangiectasia syndrome
    H02169 Hennekam lymphangiectasia-lymphedema syndrome
    H02931 Primary lymphedema with myelodysplasia
  BD9Y Other specified disorders of lymphatic vessels or lymph nodes
  BD9Z Disorders of lymphatic vessels or lymph nodes, unspecified
Postprocedural disorders of circulatory system
  BE10 Postcardiotomy syndrome
  BE11 Other functional disturbances following cardiac surgery
  BE12 Postprocedural valve disorders
  BE13 Postprocedural true or false aortic aneurysm
  BE14 Postprocedural disorder of circulatory system following repair of congenital heart or great vessel anomaly
  BE15 Postprocedural pulmonary arterial tree disorder
  BE16 Postprocedural pulmonary venous disorder
  BE17 Postprocedural residual or recurrent interatrial communication
  BE19 Postprocedural ventricular abnormality
  BE1A Cardiac transplant associated coronary allograft vasculopathy
  BE1B Lymphoedema due to surgery or radiotherapy
  BE1C Inferior caval vein obstruction due to foreign body
  BE1D Superior caval vein obstruction due to foreign body
  BE1E Postprocedural right atrial complication
  BE1F Postprocedural left atrial complication
BE20 Embolism, so stated
BE21 Thromboembolism, so stated
BE2Y Other specified diseases of the circulatory system
BE2Z Diseases of the circulatory system, unspecified

[12 Diseases of the respiratory system]
Upper respiratory tract disorders
  CA00 Acute nasopharyngitis
    H02442 Common cold
  CA01 Acute sinusitis
  CA02 Acute pharyngitis
  CA03 Acute tonsillitis
  CA04 Acute laryngopharyngitis
  CA05 Acute laryngitis or tracheitis
  CA06 Acute obstructive laryngitis or epiglottitis
  CA07 Acute upper respiratory infections of multiple and unspecified sites
  CA08 Vasomotor or allergic rhinitis
    H01360 Allergic rhinitis
  CA09 Chronic rhinitis, nasopharyngitis or pharyngitis
  CA0A Chronic rhinosinusitis
    H01765 Eosinophilic sinusitis
  CA0B Silent sinus syndrome
  CA0C Cyst or mucocele of nose or nasal sinus
  CA0D Deviated nasal septum
  CA0E Hypertrophy of nasal turbinates
  CA0F Chronic diseases of tonsils or adenoids
  CA0G Chronic laryngitis or laryngotracheitis
  CA0H Diseases of vocal cords or larynx, not elsewhere classified
  CA0J Nasal polyp
  CA0K Abscess of upper respiratory tract
  CA0Y Other specified upper respiratory tract disorders
  CA0Z Upper respiratory tract disorders, unspecified
Certain lower respiratory tract diseases
  CA20 Bronchitis
  CA21 Emphysema
  CA22 Chronic obstructive pulmonary disease
    H01714 Chronic obstructive pulmonary disease (COPD)
    H01873 Obliterative bronchiolitis
  CA23 Asthma
    H00079 Asthma
    H01191 Asthma with nasal polyps and aspirin intolerance
  CA24 Bronchiectasis
    H00892 Bronchiectasis with or without elevated sweat chloride
    H02836 Bronchiectasis and nasal polyposis
  CA25 Cystic fibrosis
    H00218 Cystic fibrosis
  CA26 Chronic bronchiolitis
    H01873 Obliterative bronchiolitis
    H01713 Diffuse panbronchiolitis
  CA27 Tracheobronchitis
  CA2Y Other specified lower respiratory tract disease
    H02757 Recurrent respiratory infections and failure to thrive with or without diarrhea
  CA2Z Lower respiratory tract disease, unspecified
Lung infections
  CA40 Pneumonia
    H00351 Chlamydial pneumonia
    H00304 Haemophilus influenzae infection
    H00301 Klebsiella infection
    H00341 Mycoplasma pneumonia
    H01441 Pseudomonas aeruginosa infection
    H00333 Streptococcal infection
    H01321 Pneumococcal disease
    H00401 Respiratory syncytial virus infection
    H00400 Parainfluenza infection
    H01063 Human metapneumovirus infection
    H01521 Pneumocystis pneumonia
  CA41 Acute bronchiolitis
    H00401 Respiratory syncytial virus infection
  CA42 Acute bronchitis
    H00341 Mycoplasma pneumonia
    H00401 Respiratory syncytial virus infection
    H00400 Parainfluenza infection
    H00304 Haemophilus influenzae infection
  CA43 Abscess of lung or mediastinum
  CA44 Pyothorax
  CA45 Respiratory infections, not elsewhere classified
  CA4Y Other specified lung infections
  CA4Z Lung infections, unspecified
Lung diseases due to external agents
  CA60 Pneumoconiosis
  Pneumonitis
    CA70 Hypersensitivity pneumonitis due to organic dust
      H00346 Extrinsic allergic alveolitis
      H01411 Saccharomonospora viridis infection
    CA71 Pneumonitis due to solids or liquids
    CA72 Mendelson syndrome
    CA7Y Other specified pneumonitis
    CA7Z Pneumonitis, unspecified
  CA80 Airway disease due to specific organic dust
  CA81 Respiratory conditions due to inhalation of chemicals, gases, fumes or vapours
  CA82 Respiratory conditions due to other external agents
  CA8Y Other specified lung diseases due to external agents
  CA8Z Lung diseases due to external agents, unspecified
Respiratory diseases principally affecting the lung interstitium
  CB00 Acute respiratory distress syndrome
  CB01 Pulmonary oedema
  CB02 Pulmonary eosinophilia
  CB03 Idiopathic interstitial pneumonitis
    H01716 Idiopathic interstitial pneumonias
    H01299 Idiopathic pulmonary fibrosis
  CB04 Primary interstitial lung diseases specific to infancy or childhood
    H00830 Alveolar capillary dysplasia with misalignment of pulmonary veins
    H00217 Pulmonary alveolar proteinosis
    H01122 Congenital pulmonary alveolar proteinosis
    H02124 Interstitial lung and liver disease
    H00913 Brain-lung-thyroid syndrome
  CB05 Interstitial lung diseases associated with systemic diseases
    H02466 Rajab interstitial lung disease with brain calcification
  CB06 Pulmonary alveolar microlithiasis
    H01298 Pulmonary alveolar microlithiasis
  CB07 Lymphangioleiomyomatosis
    H00896 Lymphangioleiomyomatosis
  CB0Y Other specified respiratory diseases principally affecting the lung interstitium
  CB0Z Respiratory diseases principally affecting the lung interstitium, unspecified
Pleural, diaphragm or mediastinal disorders
  CB20 Pleural plaque
  CB21 Pneumothorax
    H01110 Pneumothorax
  CB22 Diseases of mediastinum, not elsewhere classified
  CB23 Disorders of diaphragm
  CB24 Chylous effusion
  CB25 Fibrothorax
  CB26 Haemothorax
  CB27 Pleural effusion
  CB2Y Other specified pleural, diaphragm or mediastinal disorders
  CB2Z Pleural, diaphragm or mediastinal disorders, unspecified
CB40 Certain diseases of the respiratory system
CB41 Respiratory failure
Postprocedural disorders of the respiratory system
  CB60 Tracheostomy malfunction
  CB61 Chronic pulmonary insufficiency following surgery
  CB62 Postprocedural subglottic stenosis
  CB63 Postprocedural stenosis of the trachea
  CB64 Transfusion related acute lung injury
CB7Z Diseases of the respiratory system, unspecified

[13 Diseases of the digestive system]
Diseases or disorders of orofacial complex
  DA00 Disorders of lips
  DA01 Disorders of oral mucosa
    H02648 Acantholytic blistering of the oral and laryngeal mucosa
  DA02 Miscellaneous specified disorders of lips or oral mucosa
    H00724 White sponge nevus
    H02944 Hereditary mucoepithelial dysplasia
  DA03 Diseases of tongue
  DA04 Diseases of salivary glands
  DA05 Cysts of oral or facial-neck region
  DA06 Diseases of jaws
  DA07 Disorders of tooth development or eruption
    H00680 Primary failure of tooth eruption
  DA08 Diseases of hard tissues of teeth
    H01331 Dental caries
  DA09 Diseases of pulp or periapical tissues
  DA0A Certain specified disorders of teeth or supporting structures
  DA0B Gingival diseases
  DA0C Periodontal disease
    H01408 Periodontal disease
    H02050 Prepubertal periodontitis
    H01317 Aggressive periodontitis
  DA0D Certain specified disorders of gingiva or edentulous alveolar ridge
    H01250 Hereditary gingival fibromatosis
  DA0E Dentofacial anomalies
  DA0F Sensory disturbances affecting orofacial complex
  DA0Y Other specified diseases or disorders of orofacial complex
  DA0Z Diseases or disorders of orofacial complex, unspecified
    H01407 Capnocytophaga ochracea infection
Diseases of oesophagus
  DA20 Acquired anatomical alterations of the oesophagus
  DA21 Motility disorders of oesophagus
  DA22 Gastro-oesophageal reflux disease
    H01602 Gastroesophageal reflux disease
  DA23 Columnar metaplastic epithelium of the oesophagus
    H01901 Barrett esophagus
  DA24 Oesophagitis
    H01361 Eosinophilic esophagitis
  DA25 Oesophageal ulcer
  DA26 Vascular disorders of the oesophagus
  DA2Y Other specified diseases of oesophagus
  DA2Z Diseases of oesophagus, unspecified
Diseases of the stomach or the duodenum
  Diseases of stomach
    DA40 Acquired anatomical alterations of the stomach
    DA41 Gastroduodenal motor or secretory disorders
    DA42 Gastritis
    DA43 Vascular disorders of the stomach
    DA44 Gastric polyp
    DA4Y Other specified diseases of stomach
    DA4Z Diseases of stomach, unspecified
  Diseases of duodenum
    DA50 Acquired anatomical alterations of the duodenum
    DA51 Duodenitis
      H00320 Helicobacter pylori infection
    DA52 Vascular disorders of the duodenum
    DA53 Duodenal polyp
    DA5Y Other specified diseases of duodenum
    DA5Z Diseases of duodenum, unspecified
  Ulcer of stomach or duodenum
    DA60 Gastric ulcer
      H01634 Peptic ulcer
      H00320 Helicobacter pylori infection
      H02504 Gastrointestinal ulceration, recurrent, with dysfunctional platelets
    DA61 Peptic ulcer, site unspecified
      H01634 Peptic ulcer
    DA62 Anastomotic ulcer
      H01634 Peptic ulcer
      H00320 Helicobacter pylori infection
    DA63 Duodenal ulcer
      H01634 Peptic ulcer
      H00320 Helicobacter pylori infection
  DA7Z Diseases of the stomach or the duodenum, unspecified
Diseases of small intestine
  DA90 Nonstructural developmental anomalies of small intestine
    H01805 Tricho-hepato-enteric syndrome
    H01276 Chronic idiopathic intestinal pseudo-obstruction
    H02553 Visceral myopathy
  DA91 Obstruction of small intestine
  DA92 Other acquired anatomical alterations of small intestine
  DA93 Motility disorders of small intestine
  DA94 Noninfectious enteritis or ulcer of small intestine
    H01853 Chronic nonspecific multiple ulcers of the small intestine
  DA95 Coeliac disease
    H02123 Celiac disease
  DA96 Intestinal malabsorption or protein-losing enteropathy
    H00352 Whipple disease
    H00988 Enterokinase deficiency
    H01016 Primary bile acid malabsorption
    H01935 Familial hypercholanemia
  DA97 Certain vascular disorders of small intestine
  DA98 Polyps of small intestine
  DA9Y Other specified diseases of small intestine
  DA9Z Diseases of small intestine, unspecified
Diseases of appendix
  DB10 Appendicitis
  DB11 Certain specified diseases of appendix
  DB1Y Other specified diseases of appendix
  DB1Z Diseases of appendix, unspecified
Diseases of large intestine
  DB30 Obstruction of large intestine
  DB31 Other acquired anatomical alterations of large intestine
  DB32 Motility disorders of large intestine
    H01871 Isolated hypoganglionosis
  DB33 Certain noninfectious colitis or proctitis
  DB34 Certain vascular disorders of large intestine
  DB35 Polyp of large intestine
  DB36 Certain infections of the large intestine
  DB3Y Other specified diseases of large intestine
  DB3Z Diseases of large intestine, unspecified
Diseases of anal canal
  Acquired anatomical alterations of the anal canal
    DB50 Fissure or fistula of anal regions
    DB51 Stenosis of anal canal
    DB52 Ulcer of anus
    DB53 Anal prolapse
    DB5Y Other specified acquired anatomical alterations of the anal canal
    DB5Z Acquired anatomical alterations of the anal canal, unspecified
  Haemorrhoids or perianal venous conditions
    DB60 Haemorrhoids
    DB61 Perianal venous thrombosis
    DB62 Residual haemorrhoidal skin tags
    DB6Y Other specified haemorrhoids or perianal venous conditions
    DB6Z Haemorrhoids or perianal venous conditions, unspecified
  DB70 Infections of the anal region
  DB71 Anal polyp
  DB72 Certain specified diseases of anal canal
  DB7Y Other specified diseases of anal canal
  DB7Z Diseases of anal canal, unspecified
Diseases of liver
  DB90 Infectious liver disease
  DB91 Acute or subacute hepatic failure
    H01712 Fulminant hepatic failure
  DB92 Non-alcoholic fatty liver disease
    H01333 Metabolic dysfunction-associated steatotic liver disease
  DB93 Hepatic fibrosis or cirrhosis
    H02194 North American Indian childhood cirrhosis
    H02225 Familial cirrhosis
  DB94 Alcoholic liver disease
    H02516 Alcoholic liver disease
  DB95 Drug-induced or toxic liver disease
  DB96 Autoimmune liver disease
    H01685 Autoimmune hepatitis
    H01467 Primary biliary cholangitis
    H01684 Primary sclerosing cholangitis
    H00742 Neonatal ichthyosis-sclerosing cholangitis (NISCH) syndrome
  DB97 Certain specified inflammatory liver diseases
  DB98 Vascular disorders of the liver
    H01687 Extrahepatic portal vein obstruction
    H01433 Budd-Chiari syndrome
    H01686 Idiopathic portal hypertension
  DB99 Certain specified diseases of liver
    H00545 Polycystic liver disease
    H01506 Hepatic encephalopathy
  DB9Z Diseases of liver, unspecified
Diseases of gallbladder or biliary tract
  DC10 Acquired anatomical alterations of gallbladder or bile ducts
  DC11 Cholelithiasis
    H01213 Gallbladder disease
    H01679 Intrahepatic lithiasis
  DC12 Cholecystitis
    H01213 Gallbladder disease
  DC13 Cholangitis
  DC14 Certain specified biliary diseases
  DC1Y Other specified diseases of gallbladder or biliary tract
  DC1Z Diseases of gallbladder or biliary tract, unspecified
Diseases of pancreas
  DC30 Cystic diseases of the pancreas
  DC31 Acute pancreatitis
    H01681 Acute pancreatitis
  DC32 Chronic pancreatitis
    H01680 Chronic pancreatitis
    H00933 Hereditary pancreatitis
    H00932 Tropical calcific pancreatitis
  DC33 Autoimmune pancreatitis
  DC34 Obstructive pancreatitis
  DC35 Certain specified diseases of pancreas
  DC3Y Other specified diseases of pancreas
  DC3Z Diseases of pancreas, unspecified
Diseases of peritoneum
  DC50 Peritonitis
  DC51 Certain specified disorders of peritoneum or retroperitoneum
  DC5Z Diseases of peritoneum, unspecified
Diverticular disease of intestine
  Diverticular disease of small intestine
    DC70 Diverticulitis of small intestine
    DC71 Diverticulosis of small intestine
    DC72 Diverticulum of small intestine
  Diverticular disease of large intestine
    DC80 Diverticulitis of large intestine
    DC81 Diverticulosis of large intestine
    DC82 Diverticulum of large intestine
  Diverticular disease of intestine of overlapping sites
    DC90 Diverticular disease of small and large intestine
  Diverticular disease of unspecified part of intestine
    DD00 Diverticulitis of unspecified part of intestine
    DD01 Diverticulosis of unspecified part of intestine
    DD02 Diverticulum of unspecified part of intestine
  DD1Z Diverticular disease of intestine, unspecified
Ischaemic vascular disorders of intestine
  DD30 Acute vascular disorders of intestine
  DD31 Chronic vascular disorders of intestine
  DD3Y Other specified ischaemic vascular disorders of intestine
  DD3Z Ischaemic vascular disorders of intestine, unspecified
Hernias
  DD50 Non-abdominal wall hernia
  DD51 Inguinal hernia
  DD52 Femoral hernia
  DD53 Umbilical hernia
  DD54 Paraumbilical hernia
  DD55 Epigastric hernia
  DD56 Incisional hernia
  DD57 Parastomal hernia
  DD5Y Other specified hernias
  DD5Z Hernias, unspecified
Inflammatory bowel diseases
  DD70 Crohn disease
    H00286 Crohn disease
    H01227 Inflammatory bowel disease (IBD)
  DD71 Ulcerative colitis
    H01227 Inflammatory bowel disease (IBD)
    H01466 Ulcerative colitis
  DD72 Indeterminate colitis
    H01227 Inflammatory bowel disease (IBD)
  DD7Y Other specified inflammatory bowel diseases
  DD7Z Inflammatory bowel diseases, unspecified
Functional gastrointestinal disorders
  DD90 Functional oesophageal or gastroduodenal disorders
  DD91 Irritable bowel syndrome or certain specified functional bowel disorders
    H01615 Irritable bowel syndrome
  DD92 Functional anorectal disorders
  DD93 Functional digestive disorders of infants, toddlers or children
  DD94 Functional gallbladder disorder
  DD95 Functional sphincter of Oddi disorder
  DD9Y Other specified functional gastrointestinal disorders
    H02810 Intestinal dysmotility syndrome
  DD9Z Functional gastrointestinal disorders, unspecified
Postprocedural disorders of digestive system
  DE10 Vomiting following gastrointestinal surgery
  DE11 Dumping syndrome
  DE12 Malfunction or complication of external stoma of digestive organs
  DE13 Postsurgical malabsorption, not elsewhere classified
DE2Y Other specified diseases of the digestive system
DE2Z Diseases of the digestive system, unspecified

[14 Diseases of the skin]
Certain skin disorders attributable to infection or infestation
  Certain skin disorders attributable to viral infection
    Viral exanthems
      EA00 Viral exanthem due to unknown or unspecified agent
      EA0Y Viral exanthem due to other specified virus
    Certain dermatoses with suspected viral aetiology
      EA10 Pityriasis rosea
        H01660 Pityriasis rosea
      EA11 Papular purpuric gloves and socks syndrome
      EA12 Infantile papular acrodermatitis
    Dermatoses from distant or systemic viral infection
      EA20 Necrolytic acral erythema
    EA3Z Unspecified skin disorder attributable to viral infection
  Certain skin disorders attributable to bacterial infection
    Predominantly tropical or subtropical bacterial infections affecting skin
      EA40 Tropical phagedaenic ulcer
    EA50 Toxin-mediated cutaneous reactions to distant or systemic bacterial infection
    EA51 Skin complications of BCG immunisation
    EA5Y Cutaneous involvement by other specified bacterial infection
    EA5Z Cutaneous involvement by unspecified bacterial infection
  EA60 Certain skin disorders attributable to fungal infection
  EA6Y Cutaneous involvement by other specified infection or infestation
Inflammatory dermatoses
  Dermatitis or eczema
    EA80 Atopic eczema
      H01358 Atopic dermatitis
    EA81 Seborrhoeic dermatitis and related conditions
      H00795 Seborrhea-like dermatitis with psoriasiform element
      H01652 Seborrheic dermatitis
    EA82 Nummular dermatitis
    EA83 Lichen simplex or lichenification
    EA84 Asteatotic eczema
    EA85 Dermatitis or eczema of hands or feet
    EA86 Dermatitis or eczema of lower legs
    EA87 Dermatitis or eczema of anogenital region
    EA88 Miscellaneous specified eczematous dermatoses
    EA89 Generalised eczematous dermatitis of unspecified type
    EA8Y Other specified eczematous dermatosis
    EA8Z Dermatitis or eczema, unspecified
  Papulosquamous dermatoses
    EA90 Psoriasis
      H01656 Psoriasis
      H01663 Pustular psoriasis
    EA91 Lichen planus
      H01654 Lichen planus
    EA92 Lichenoid dermatoses
    EA93 Pityriasis lichenoides
    EA94 Pityriasis rubra pilaris
      H01659 Pityriasis rubra pilaris
    EA95 Small plaque parapsoriasis
  Urticaria, angioedema or other urticarial disorders
    EB00 Spontaneous urticaria
    EB01 Inducible urticaria or angioedema
      H01799 Vibratory urticaria
    EB02 Cholinergic urticaria or related conditions
    EB03 Syndromes with urticarial reactions or angioedema
    EB04 Idiopathic angioedema
    EB05 Urticaria of unspecified type
    EB0Y Other specified urticarial disorders
  Inflammatory erythemas and other reactive inflammatory dermatoses
    EB10 Diffuse inflammatory erythemas
    EB11 Annular erythema
    EB12 Erythema multiforme
      H01695 Erythema multiforme
    EB13 Stevens-Johnson syndrome or toxic epidermal necrolysis
      H01694 Stevens-Johnson syndrome
    Neutrophilic dermatoses
      EB20 Acute febrile neutrophilic dermatosis
        H02590 Acute febrile neutrophilic dermatosis
      EB21 Pyoderma gangrenosum
      EB2Y Other specified neutrophilic dermatoses
    EB30 Eosinophilic cellulitis
    EB31 Erythema nodosum
      H01473 Erythema nodosum leprosum
  Immunobullous diseases of the skin
    EB40 Pemphigus
      H01648 Pemphigus
    EB41 Pemphigoid
      H01650 Pemphigoid
    EB42 Linear IgA bullous dermatosis
    EB43 Epidermolysis bullosa acquisita
    EB44 Dermatitis herpetiformis
      H01362 Dermatitis herpetiformis
    EB4Y Other specified immunobullous disorder
  Cutaneous lupus erythematosus
    EB50 Subacute cutaneous lupus erythematosus
      H01595 Cutaneous lupus erythematosus
    EB51 Chronic cutaneous lupus erythematosus
      H01595 Cutaneous lupus erythematosus
    EB5Z Cutaneous lupus erythematosus of unspecified type
  Scarring or sclerosing inflammatory dermatoses
    EB60 Lichen sclerosus
      H01690 Lichen sclerosus et atrophicus
    EB61 Morphoea
      H01493 Localized Scleroderma
  EB7Y Other specified inflammatory dermatoses
Metabolic or nutritional disorders affecting the skin
  EB90 Dermatoses resulting from disturbed metabolic processes
    H01661 Xanthoma
  EB9Y Other specified metabolic or nutritional disorders affecting the skin
Genetic or developmental disorders affecting the skin
  Genetic syndromes affecting the skin
    EC10 Genetic syndromes with poikiloderma
      H00793 Poikiloderma with neutropenia
      H01906 Poikiloderma, hereditary fibrosing, with tendon contractures, myopathy, and pulmonary fibrosis
    EC1Y Other specified genetic syndromes affecting the skin
  EC20 Genetic disorders of keratinisation
    H01771 Congenital ichthyosis
    H00735 Ichthyosis vulgaris
    H00134 X-linked ichthyosis
    H00733 Harlequin ichthyosis
    H00734 Autosomal recessive congenital ichthyosis
    H00691 Bullous congenital ichthyosiform erythroderma (BCIE)
    H00693 Ichthyosis bullosa of Siemens
    H00707 Ichthyosis hystrix
    H02265 Annular epidermolytic ichthyosis
    H00710 Erythrokeratodermia variabilis
    H00738 Ichthyosis with confetti
    H00790 Keratosis linearis with ichthyosis congenita and sclerosing keratoderma
    H02449 Autosomal dominant lamellar ichthyosis
    H00737 Peeling skin syndrome
    H00715 Darier disease
    H00844 Familial benign chronic pemphigus
    H00716 Palmoplantar keratoderma with deafness
    H00274 Papillon-Lefevre syndrome
    H00695 Mal de Meleda
    H00714 Vohwinkel syndrome
    H00722 Epidermolytic palmoplantar keratoderma
    H00723 Non-epidermolytic palmoplantar keratoderma
    H02264 Palmoplantar keratoderma, Nagashima type
    H02266 Palmoplantar keratoderma, Bothnian type
    H02517 Olmsted syndrome
    H02915 Huriez syndrome
    H02920 Keratolytic winter erythema
    H00717 Striate palmoplantar keratoderma
    H02263 Focal nonepidermolytic palmoplantar keratoderma
    H02702 Tylosis with esophageal cancer
    H01404 Punctate palmoplantar keratoderma
    H00755 Acrokeratosis verruciformis
    H01394 Cole disease
  EC21 Genetic defects of hair or hair growth
    H00667 Woolly hair
    H00670 Monilethrix
    H01796 Uncombable hair syndrome
    H00820 Bjornstad syndrome
    H00866 Trichothiodystrophy
    H00780 Atrichia with papular lesions
    H00784 Localized autosomal recessive hypotrichosis
    H00786 Hypotrichosis
    H00858 Marie-Unna hereditary hypotrichosis
    H00782 Hypotrichosis and recurrent skin vesicles
  EC22 Genetic defects of nails or nail growth
    H00683 Anonychia congenita
    H01307 Nonsyndromic congenital nail disorder
  EC23 Genetic disorders of skin pigmentation
    H00884 Familial progressive hyperpigmentation
    H00944 Dowling-Degos disease
    H02188 Watson syndrome
    H00166 Hermansky-Pudlak syndrome
    H00168 Oculocutaneous albinism
    H02021 Chediak-Higashi syndrome
    H00170 Piebaldism
    H00759 Waardenburg syndrome
    H00885 Hypomelanosis of Ito
    H01187 Tietz syndrome
    H02022 Griscelli syndrome
    H00880 Dyschromatosis symmetrica hereditaria
    H02350 Dyschromatosis universalis hereditaria
    H02665 Reticulate acropigmentation of Kitamura
  Genetically-determined epidermolysis bullosa
    EC30 Epidermolysis bullosa simplex
      H00584 Epidermolysis bullosa simplex
      H00585 Epidermolysis bullosa, hemidesmosomal
      H00644 Ectodermal dysplasia/skin fragility syndrome
    EC31 Junctional epidermolysis bullosa
      H00586 Epidermolysis bullosa, junctional
    EC32 Dystrophic epidermolysis bullosa
      H00587 Epidermolysis bullosa, dystrophica
      H00763 Transient bullous dermolysis of the newborn
    EC33 Syndromic epidermolysis bullosa
      H00588 Kindler syndrome
    EC3Z Epidermolysis bullosa
      H00813 Laryngo onycho cutaneous syndrome
      H01737 Epidermolysis bullosa
  Genetic disorders affecting dermal collagen, elastin or other matrix proteins
    EC40 Pseudoxanthoma elasticum
      H00560 Pseudoxanthoma elasticum
    EC4Y Other specified genetic disorders affecting dermal matrix proteins
  Specified developmental anomalies affecting the skin
    EC50 Developmental anomalies of the umbilicus
    EC5Y Other specified developmental anomalies affecting the skin
  EC7Y Other specified genetic or developmental disorders affecting the skin
Sensory or psychological disorders affecting the skin
  Disturbances of cutaneous sensation
    EC90 Pruritus
    EC91 Prurigo
    EC92 Mucocutaneous or cutaneous pain syndromes
    EC9Y Other specified disturbances of cutaneous sensation
  Mental conditions affecting the skin
    Self-inflicted skin disorders
      ED00 Artefactual skin disorder
      ED01 Simulated skin disease
      ED02 Painful bruising syndrome
      ED0Y Other specified self-inflicted skin disorders
    ED2Y Other specified mental conditions affecting the skin
  Neurological conditions affecting the skin
    ED30 Neuropathic skin damage
    ED31 Burning feet syndrome
    ED3Y Cutaneous involvement in other specified neurological condition
Skin disorders involving specific cutaneous structures
  Disorders of the epidermis or epidermal appendages
    Disorders of epidermal keratinisation
      ED50 Ichthyoses
      ED51 Diffuse epidermal hyperkeratosis or acanthosis
      ED52 Porokeratoses
        H00791 Disseminated superficial actinic porokeratosis (DSAP)
        H01933 Porokeratosis
      ED53 Skin peeling
      ED54 Xerosis cutis or asteatosis
      ED55 Palmoplantar keratodermas
        H01673 Palmoplantar keratoderma
        H02318 Palmoplantar hyperkeratosis with squamous cell carcinoma of skin and sex reversal
        H02844 Palmoplantar keratoderma and congenital alopecia
      ED56 Keratosis pilaris
        H00750 Keratosis pilaris atrophicans
      ED5Y Other specified disorders of epidermal keratinisation
    Disorders of skin colour
      ED60 Acquired hypermelanosis
      ED61 Acquired melanotic macules or lentigines
      ED62 Endogenous non-melanin pigmentation
      ED63 Acquired hypomelanotic disorders
        H01372 Vitiligo
        H01504 Vogt-Koyanagi-Harada syndrome
      ED64 Abnormal skin pigmentation
      ED6Y Other specified disorders of skin pigmentation
    Disorders of hair
      ED70 Alopecia or hair loss
        H01158 Alopecia universalis
      ED71 Hypertrichosis
      ED72 Hirsutism or syndromes with hirsutism
      ED73 Acquired disorders of the hair shaft
      ED7Y Other specified disorders of hair
    Disorders of the hair follicle
